12-dehydrodeoxycholate (cpd45763) in ModelSEED biochemistry

formula C24H37O4, charge -1, mass 389.554; SMILES C[C@H](CCC(=O)[O-])[C@H]1CC[C@H]2[C@@H]3CC[C@@H]4C[C@H](O)CC[C@]4(C)[C@H]3CC(=O)[C@]12C; InChIKey CVNYHSDFZXHMMJ-VPUMZWJWSA-M

MetaCyc CPD-23247

Formed in:
- NADP + Deoxycholate <=> NADPH + H+ + 12-dehydrodeoxycholate (rxn57279)
- NADP + 12-Epideoxycholate <=> NADPH + H+ + 12-dehydrodeoxycholate (rxn60096)